YodB/CatR regulon
Bacillus licheniformis DSM 13, RegPrecise 3

Biological process: Oxidative stress response
Effector: Diamide; Quinone
Regulator family: HxlR
Regulator locus tag: BLi00860, BLi02274
Regulog: YodB/CatR - Bacillales
Regulator type: Transcription factor
Regulation mode: repressor
Size: 8 genes in 6 operons
Method: comparative genomics reconstruction; positions are relative to the first gene's start codon

Regulated operons:
- catR. Site: ACTTACTTTGTGTAAGT at -112 (score 5.2). Genes: catR (BLi00860): Transcriptional regulator of oxidative stress response, HxlR family.
- azoR1. Site: ACATACTATTTGTAAGT at -52 (score 5). Genes: azoR1 (BLi02245): FMN-dependent NADH-azoreductase.
- yodC. Site: AGTTACAAAAAGTAAGT at -73 (score 5.5). Genes: yodC (BLi02275): Putative NAD(P)H nitroreductase.
- spxA. Site: ACTTACTTTTTTATAGT at -104 (score 4.6). Genes: spxA (BLi01238): RNA polymerase-binding transcriptional regulator of oxidative stress response.
- yodB-BH1510. Site: ACTTACTTTTTGTAACT at -90 (score 5.5). Genes: yodB (BLi02274): Transcriptional regulator of oxidative stress, HxlR family; BH1510 (BLi02273): Putative oxidoreductase.
- catD-catE. Site: ACTTACACAAAGTAAGT at -133 (score 5.2). Genes: catD (BLi00861): Catechol-2,3-dioxygenase membrane subunit; catE (BLi00862): Catechol-2,3-dioxygenase subunit.
